growthfactor
Organism: Homo sapiens
Source: CellPhoneDB, secreted class

Members (61):
1. AMH, AREG, ARTN, BDNF, BTC, EGF, EPGN, EREG, FGF1, FGF10, FGF17, FGF19, FGF2, FGF20, FGF21, FGF22, FGF23, FGF3, FGF4, FGF5, FGF6, FGF7, FGF8, FGF9, FGFR2, FGFR3, FGFR4, GDNF, HBEGF, HGF, IGF1, IGFL1, IGFL2, IGFL3, KITLG, MDK, NGF, NRG1, NRG2, NRG3, NRG4, NRP1, NRP2, NRTN, NTF3, NTF4, PDGFA, PDGFB, PDGFC, PDGFD
2. PGF, PROK1, PSPN, PTN, TGFA, TGFB1, TGFB2, VEGFA, VEGFB, VEGFC, VEGFD